ATP + UMP = ADP + UDP ( Pyrimidine Nucleotides and Nucleosides metabolism )
Source: INOH, through Pathway Commons. Organism: Homo sapiens.
The pairs below are inferred automatically from reactions and complexes. Any citations are for those, not for the pair itself. Where INOH names a whole class, such as kinases, every member is listed, tested or not.

Binary relations derived from the pathway's reactions:
- Each of uridine 5'-monophosphate, UDP is consumed under control of CMPK1.
- uridine 5'-monophosphate is used to produce UDP.
- UDP is used to produce ATP, uridine 5'-monophosphate.
- CMPK1 controls production of UDP, uridine 5'-monophosphate.
- ADP reacts with UDP.

Genes (1): CMPK1
Small molecules (4): ADP; ATP; UDP; uridine 5'-monophosphate